SynGO synapse annotation of Rtn4
Organism: Mus musculus
Type: Gene Ontology causal activity model
Rationale: Figure 5C: Bath application of the mGlu2/3 receptor agonist DCG-IV induces an inward current in voltage-clamped WT CA3 pyramidal cells. DCG-IV failed to induce significant current in CA3 pyramidal cells from RTN4 KO (Nogo-A-/- ) or mGlu3-/- mice indicating that RTN4 might be downregulating mGlu3 receptor activity in CA3 pyramidal cells of Nogo-A-/- mice. qPCR studies did not demonstrate a reduction of Grm3 transcript levels in the cells. The term 'synaptic signalling via neuropeptide' was used because of the lack of evidence that RTN4 induces an allosteric modulation of mGluR2/3 receptor. A similar experimental paradigm was conducted to check for modulation of mGlu2 receptors in dentate granule cells. Loss of RTN4 did not affect mGlu2 receptor activity in CA3 pyramidal cells.. Experimental description: RTN4 KO (Nogo-A-/- ) mice were bred as described in Gähwiler et al, 1997 (PMID: 9347615)

Annotated activities:
1. activity of Rtn4 [PMID 30040841]
   part of: modulation of chemical synaptic transmission (occurs in glutamatergic synapse (part of hippocampal formation)) [PMID 30040841]

Gene products: Rtn4